Fga (MGI:MGI:1316726)
GO-CAM causal activity model. Organism: Mus musculus.

Annotated activities:
- Fga acts causally upstream of or within blood coagulation [mutant phenotype: PMID 10930441]
Other statements:
- Fga (located in cell cortex (part of megakaryocyte; part of bone marrow)) [direct assay: PMID 15914557]